Electron transfer flavoprotein oxidized (cpd30310) in ModelSEED biochemistry

Formed in:
- 2 H+ + Ubiquinone-8 + Electron transfer flavoprotein reduced <=> Ubiquinol-8 + Electron transfer flavoprotein oxidized (rxn34658)
Consumed in:
- FADH2 + Electron transfer flavoprotein oxidized <=> FAD + 3 H+ + Electron transfer flavoprotein reduced (rxn34657)